# alpha,alpha'-Trehalose 6-phosphate
KEGG compound C00689
Also called: Trehalose 6-phosphate

Properties:
  Formula: C12H23O14P
  Exact mass: 422.0825
  Mol weight: 422.28

Reactions:
  UDP-glucose + D-Glucose 6-phosphate <=> UDP + alpha,alpha'-Trehalose 6-phosphate (R00836, EC 2.4.1.15)
  H2O + alpha,alpha'-Trehalose 6-phosphate <=> D-Glucose + D-Glucose 6-phosphate (R00837, EC 3.2.1.122, 3.2.1.93)
  GDP-glucose + D-Glucose 6-phosphate <=> GDP + alpha,alpha'-Trehalose 6-phosphate (R02168, EC 2.4.1.36)
  UDP-glucose + alpha-D-Glucose 6-phosphate <=> UDP + alpha,alpha'-Trehalose 6-phosphate (R02737, EC 2.4.1.15)
  alpha,alpha'-Trehalose 6-phosphate + H2O <=> alpha,alpha-Trehalose + Orthophosphate (R02778, EC 3.1.3.12)
  alpha,alpha-Trehalose + Protein N(pi)-phospho-L-histidine <=> alpha,alpha'-Trehalose 6-phosphate + Protein histidine (R02780, EC 2.7.1.201)
  alpha,alpha'-Trehalose 6-phosphate + Orthophosphate <=> D-Glucose 6-phosphate + beta-D-Glucose 1-phosphate (R05767, EC 2.4.1.216)
  ADP-glucose + D-Glucose 6-phosphate <=> ADP + alpha,alpha'-Trehalose 6-phosphate (R11783, EC 2.4.1.347)

Pathways:
  Starch and sucrose metabolism (map00500)
  Metabolic pathways (map01100)
  Biosynthesis of secondary metabolites (map01110)
  Phosphotransferase system (PTS) (map02060)
  Retrograde endocannabinoid signaling (map04723)

Comment:
  Same as: G09795

Cross-references:
  CAS: 4484-88-2
  PubChem: 3958
  KNApSAcK: C00007451
  PDB-CCD: T6P[PDBj]
  NIKKAJI: J741.923F
